Relations of Homo sapiens MIR7974 in Comparative Toxicogenomics Database, through Pathway Commons

MIR7974 is affected by Licochalcone B [PMID 33647349]; chromium(6+) [PMID 35101437]; paracetamol [PMID 29067470]; sodium arsenite [PMID 34032870].